MNXR174918: oligopeptide-transporting ATPase

Reaction: H(+) (MNXM1) [side 1] + ADP (MNXM40333) [side 1] + Aeruginopeptin 95A (MNXM735516) [side 1] + phosphate (MNXM9) [side 1] = ATP (MNXM3) [side 1] + Aeruginopeptin 95A (MNXM735516) [side 2] + H2O (WATER) [side 1]
Mass and charge balanced. Transport between compartments.
Compounds:
- H(+) (MNXM1; mnx:PROTON), H, charge 1, SMILES [H+]
- ADP (MNXM40333; chebi:456216), C10H12N5O10P2, charge -3, SMILES NC1=NC=NC2=C1N=CN2[C@@H]1O[C@H](COP(=O)([O-])OP(=O)([O-])[O-])[C@@H](O)[C@H]1O
- Aeruginopeptin 95A (MNXM735516; chebi:80072), C56H75N9O17, charge 0, SMILES CC[C@H](C)[C@@H]1NC(=O)[C@H](CC2=CC=CC=C2)N(C)C(=O)[C@H]([C@@H](C)O)N2C(=O)[C@H](CC[C@H]2O)NC(=O)[C@H](CC2=CC=C(O)C=C2)NC(=O)[C@@H](NC(=O)[C@H](CCC(N)=O)NC(=O)[C@@H](NC(=O)[C@H](O)CC2=CC=C(O)C=C2)[C@@H](C)O)[C@@H](C)OC1=O
- phosphate (MNXM9; chebi:43474), HO4P, charge -2, SMILES [H]OP(=O)([O-])[O-]
- ATP (MNXM3; chebi:30616), C10H12N5O13P3, charge -4, SMILES NC1=NC=NC2=C1N=CN2[C@@H]1O[C@H](COP(=O)([O-])OP(=O)([O-])OP(=O)([O-])[O-])[C@@H](O)[C@H]1O
- H2O (WATER; mnx:WATER), H2O, charge 0, SMILES [H]O[H]
EC numbers: 3.6.3.23 (Transferred entry: 7.4.2.6)

The same reaction in each source database:
- ModelSEED rxn18605 (oligopeptide-transporting ATPase; 3.6.3.23-RXN.ce.metaexp.CPD-10382_CPD-10382; ATP phosphohydrolase (oligopeptide-importing); oligopeptide permease): H2O [inside] + ATP [inside] + Aeruginopeptin 95A [outside] = ADP [inside] + Phosphate [inside] + H+ [inside] + Aeruginopeptin 95A [inside]
